Pathway figure: Epithelial cell cycle arrest in G2/M and epigenetic changes in fibroblasts coordinately promote kidney fibrosis
Paper: Fibrosis under arrest. Thomas A Wynn. Nat Med. ;16(5):523-525. PMC3169997, F1
Candidate Homo sapiens genes, from OCR of the figure and alias matching: BAS, RASAL1, ADA

Caption: Epithelial cell cycle arrest in G2/M and epigenetic changes in fibroblasts coordinately promote kidney fibrosis. After acute kidney injury, damaged epithelial cells initiate a wound-healing program. When the injury is of short duration (left), epithelial cells located near the lesion secrete modest amounts of TGF-β1, which induces fibroblast proliferation and secretion of extracellular matrix components such as collagen I. Epithelial cells also activate the cell cycle and begin to proliferate. In the absence of TGF-β1 and other profibrotic mediators, fibroblasts quickly return to the resting state, undergo apoptosis or both, whereas epithelial cells expand in number and quickly repair the site of tissue damage. In cases where the kidney injury is persistent or repeated (right), increasing numbers of epithelial cells stall between the G2 and M phases of the cell cycle, which stimulates the production of considerable amounts of TGF-β1. If the cell cycle is reactivated, TGF-β1 production decreases, and normal wound repair commences once again. However, if the epithelial cell cycle is arrested for an extended length of time, TGF-β1 production persists and contributes to downstream epigenetic modifications in fibroblasts that slowly transform these cells into activated myofibroblasts. Myofibroblasts proliferate and secrete collagen in a progressively growth factor–independent manner. Although a variety of genetic modifications take place in fibroblasts at this stage, the gene encoding RASAL1 seems to become hypermethylated by the methytransferase Dnmt1. This epigenetic modification turns down RASAL1 expression leading to persistent Ras activation, perpetual fibroblast proliferation and fibrogenesis in the kidney. Epigenetic changes, such as RASAL1 methylation, are stable modifications that can be inherited through multiple cell divisions. This pathway shows how normal kidney repair mechanisms can quickly transform into pathogenic fibrotic responses.
